Transcription factor: NEUROG3 (neurogenin 3)
Organism: Homo sapiens
Source: CollecTRI
Content: signed transcription factor to target gene interactions collected from curated and text-mined resources

Activated targets (15):
- ABCC8 (ATP binding cassette subfamily C member 8): ExTRI, GEREDB; PMID 11981044
- CPA1 (carboxypeptidase A1): GEREDB; PMID 16896938
- INS (insulin): ExTRI, GEREDB, NTNU curated; PMID 15047618, 16809427, 16896938, 17299998, 17706592, 18506085, 21983268, 23153982, 23976832, 24472553
- INSM1 (INSM transcriptional repressor 1): ExTRI, SIGNOR; PMID 17300785
- MYT1 (myelin transcription factor 1): GEREDB; PMID 18394599
- NEUROD1 (neuronal differentiation 1): ExTRI, SIGNOR, TRRUST; PMID 10757813, 11981044, 16855267, 19028584, 19759004, 21490072
- NEUROD2 (neuronal differentiation 2): ExTRI, GEREDB; PMID 17924961
- NEUROG1 (neurogenin 1): GEREDB, SIGNOR; PMID 19028584
- NEUROG3 (neurogenin 3): ExTRI, NTNU curated; PMID 14576336, 22606327, 23471965
- NHLH1 (nescient helix-loop-helix 1): GEREDB, SIGNOR; PMID 19028584
- NKX6-1 (NK6 homeobox 1): ExTRI, GEREDB; PMID 12403815, 21108535
- PAX4 (paired box 4): ExTRI, NTNU curated, TFactS; PMID 12837760, 14576336
- PAX6 (paired box 6): GEREDB; PMID 12403815, 18506085
- REG3A (regenerating family member 3 alpha): ExTRI, GEREDB, NTNU curated; PMID 18192873
- SST (somatostatin): ExTRI, GEREDB; PMID 15047618, 16809427, 16896938, 17355210

Repressed targets (4):
- ASH1L (ASH1 like histone lysine methyltransferase): SIGNOR; PMID 19028584
- CCND1 (cyclin D1): ExTRI, NTNU curated; PMID 24163148
- NEUROD4 (neuronal differentiation 4): ExTRI, GEREDB, SIGNOR; PMID 17924961, 19028584
- NEUROG2 (neurogenin 2): GEREDB, SIGNOR; PMID 19028584

Targets with no sign in the literature, counted as activated by default (17):
- MIB1 (MIB E3 ubiquitin protein ligase 1): ExTRI; PMID 22529374
- SCT (secretin): ExTRI; PMID 22570716
- SLC2A10 (solute carrier family 2 member 10): ExTRI; PMID 22595886
- PLP1 (proteolipid protein 1): ExTRI, GEREDB; PMID 12490199
- ATOH8 (atonal bHLH transcription factor 8): ExTRI, NTNU curated; PMID 21676531
- PCSK6 (proprotein convertase subtilisin/kexin type 6): ExTRI; PMID 11736660
- CDK4 (cyclin dependent kinase 4): ExTRI; PMID 21490060
- DLD (dihydrolipoamide dehydrogenase): ExTRI; PMID 11981044
- NKX2-2 (NK2 homeobox 2): ExTRI; PMID 14576336
- OVOL1 (ovo like transcriptional repressor 1): ExTRI, GEREDB; PMID 19882138
- DNER (delta/notch like EGF repeat containing): ExTRI; PMID 21947380
- INSM2 (INSM transcriptional repressor 2): ExTRI; PMID 21343251
- GCG (glucagon): ExTRI; PMID 16809427, 21395400, 21983268
- CAPS2 (calcyphosine 2): ExTRI; PMID 22595886
- SEC14L4 (SEC14 like lipid binding 4): ExTRI; PMID 22595886
- GAST (gastrin): ExTRI; PMID 22570716, 23940571
- VSX2 (visual system homeobox 2): GEREDB, SIGNOR, TRRUST; PMID 19028584
